Reactions and enzymes of one metabolic pathway
1. 6-(2-amino-2-carboxyethyl)-7,8-dioxo-1,2,3,4,7,8-hexahydroquinoline-2,4-dicarboxylate + 3 O2 = 4,5-dioxo-4,5-dihydro-1H-pyrrolo[2,3-f]quinoline-2,7,9-tricarboxylate + 2 H2O2 + 2 H2O
   enzyme: pyrroloquinoline-quinone synthase (EC 1.3.3.11)
   note: natural substrates
   ids: KEGG R07353; MetaCyc RXN-11181; BRENDA BR48611,BS390151
2. S-adenosyl-L-methionine + PqqA peptide with an E-X-X-X-Y motif = PqqA peptide with linked Glu-Tyr residues + 5'-deoxyadenosine + L-methionine + H+
   enzyme: PqqA peptide cyclase (EC 1.21.98.4)
   note: natural substrates, generic
   ids: MetaCyc RXN-11176
3. 6-(2-amino-2-carboxylatoethyl)-1,2,3,4-tetrahydroquinoline-2,4-dicarboxylate + dioxygen = 6-(2-amino-2-carboxylatoethyl)-7-hydroxy-8-oxo-1,2,3,4,7,8-hexahydroquinoline-2,4-dicarboxylate
   enzyme: no enzyme assigned
   note: natural substrates
   ids: MetaCyc RXN-11180
4. 6-(2-amino-2-carboxylatoethyl)-7-hydroxy-8-oxo-1,2,3,4,7,8-hexahydroquinoline-2,4-dicarboxylate + oxidized electron carrier = 6-(2-amino-2-carboxyethyl)-7,8-dioxo-1,2,3,4,7,8-hexahydroquinoline 2,4-dicarboxylate + reduced two electron carrier
   enzyme:  (EC 1.1.99)
   note: natural substrates, generic
   ids: MetaCyc RXN-15446
5. PqqA peptide with linked Glu-Tyr residues + H2O = 2-amino-4-[5-(2-amino-2-carboxylatoethyl)-2-hydroxyphenyl]pentanedioate + tripeptide + cleaved PqqA peptide N-terminus + cleaved PqqA peptide C-terminus
   enzyme: no enzyme assigned
   note: natural substrates, generic
   ids: MetaCyc RXN-11177
6. 2-amino-4-[5-(2-amino-2-carboxylatoethyl)-2-hydroxyphenyl]pentanedioate = 2-amino-4-[3-(2-amino-2-carboxylatoethyl)-6-oxocyclohexa-1,4-dien-1-yl]pentanedioate
   enzyme: no enzyme assigned
   note: natural substrates
   ids: MetaCyc RXN-11178
7. 2-amino-4-[3-(2-amino-2-carboxylatoethyl)-6-oxocyclohexa-1,4-dien-1-yl]pentanedioate = 6-(2-amino-2-carboxylatoethyl)-1,2,3,4-tetrahydroquinoline-2,4-dicarboxylate + H2O + H+
   enzyme: no enzyme assigned
   note: natural substrates
   ids: MetaCyc RXN-11179
Gene names in square brackets are Swiss-Prot proteins with that EC number.

Pathway: pyrroloquinoline quinone biosynthesis (MetaCyc pathway; reactions matched in BKMS-react)